iAM_Pv461: Methylglyoxal Metabolism
Organism: Plasmodium vivax Sal-1
4 reactions and 5 genes.
The model file names no subsystems; reactions are grouped by the subsystem or pathway that their identifiers have in BiGG, VMH, KEGG or MetaCyc, so a group may be only a fragment of its pathway.

- Dihydroxyacetone phosphate -> Methylglyoxal + Phosphate in the cytosol. Methylglyoxal synthase (EC 4.2.3.3), no gene assigned.
- Reduced glutathione + Methylglyoxal -> (R)-S-Lactoylglutathione in the cytosol. Lactoylglutathione lyase (EC 4.4.1.5), encoded by PVX_091330.
- H2O + (R)-S-Lactoylglutathione -> Reduced glutathione + H+ + D-Lactate in the cytosol. Hydroxyacylglutathione hydrolase (EC 3.1.2.6), encoded by PVX_000925 or PVX_084315.
- H+ + Methylglyoxal + Nicotinamide adenine dinucleotide - reduced <-> D-Lactaldehyde + Nicotinamide adenine dinucleotide in the cytosol. D-Lactaldehyde:NAD+ 1-oxidoreductase (EC 1.1.1.79, 1.1.1.78), encoded by PVX_115190 or PVX_085995.

Genes: PVX_000925, PVX_084315, PVX_091330, PVX_115190, PVX_085995